A pathway curated in 1 organisms.

Members:
- Transaminated amino acid decarboxylase (EC 4.1.1.-, 4.1.1.43, 4.1.1.72, 4.1.1.74, 4.1.1.80), 1 protein: 4-methyl-2-oxopentanoate + H(+) = 3-methylbutanal + CO2; (S)-3-methyl-2-oxopentanoate + H(+) = 2-methylbutanal + CO2; indole-3-pyruvate + H(+) = indole-3-acetaldehyde + CO2; 3-phenylpyruvate + H(+) = 2-phenylacetaldehyde + CO2; 4-methylsulfanyl-2-oxobutanoate + H(+) = 3-methylsulfanylpropanal + CO2; 3-(4-hydroxyphenyl)pyruvate + H(+) = (4-hydroxyphenyl)acetaldehyde + CO2
- Pyruvate decarboxylase isozyme 1 (EC 4.1.1.-, 4.1.1.43, 4.1.1.72, 4.1.1.74), 1 protein: pyruvate + H(+) = acetaldehyde + CO2; 3-methyl-2-oxobutanoate + H(+) = 2-methylpropanal + CO2; (S)-3-methyl-2-oxopentanoate + H(+) = 2-methylbutanal + CO2; indole-3-pyruvate + H(+) = indole-3-acetaldehyde + CO2; 3-phenylpyruvate + H(+) = 2-phenylacetaldehyde + CO2; 2-oxobutanoate + H(+) = propanal + CO2; 2-oxopentanoate + H(+) = butanal + CO2; 2 acetaldehyde = acetoin; acetaldehyde + pyruvate + H(+) = acetoin + CO2
- Pyruvate decarboxylase isozyme 2 (EC 4.1.1.-, 4.1.1.43, 4.1.1.72, 4.1.1.74), 1 protein: pyruvate + H(+) = acetaldehyde + CO2; 3-methyl-2-oxobutanoate + H(+) = 2-methylpropanal + CO2; (S)-3-methyl-2-oxopentanoate + H(+) = 2-methylbutanal + CO2; indole-3-pyruvate + H(+) = indole-3-acetaldehyde + CO2; 3-phenylpyruvate + H(+) = 2-phenylacetaldehyde + CO2; 2-oxobutanoate + H(+) = propanal + CO2; 2-oxopentanoate + H(+) = butanal + CO2; 2 acetaldehyde = acetoin; acetaldehyde + pyruvate + H(+) = acetoin + CO2
- Pyruvate decarboxylase isozyme 3 (EC 4.1.1.-, 4.1.1.43, 4.1.1.72, 4.1.1.74), 1 protein: pyruvate + H(+) = acetaldehyde + CO2; 3-methyl-2-oxobutanoate + H(+) = 2-methylpropanal + CO2; (S)-3-methyl-2-oxopentanoate + H(+) = 2-methylbutanal + CO2; indole-3-pyruvate + H(+) = indole-3-acetaldehyde + CO2; 3-phenylpyruvate + H(+) = 2-phenylacetaldehyde + CO2; 2-oxobutanoate + H(+) = propanal + CO2; 2-oxopentanoate + H(+) = butanal + CO2; 2 acetaldehyde = acetoin; acetaldehyde + pyruvate + H(+) = acetoin + CO2
- Thiamine metabolism regulatory protein THI3 (EC 4.1.1.72), 1 protein: 4-methyl-2-oxopentanoate + H(+) = 3-methylbutanal + CO2; (S)-3-methyl-2-oxopentanoate + H(+) = 2-methylbutanal + CO2

Pathway: Ehrlich pathway (amino-acid degradation).
